EC 1.2.1.32: aminomuconate-semialdehyde dehydrogenase (BRENDA) (part 1 of 2)
Synonyms: 2-aminomuconate semialdehyde dehydrogenase, 2-aminomuconate-6-semialdehyde dehydrogenase, 2-aminomuconic 6-semialdehyde dehydrogenase, 2-hydroxy-5-methyl-6-oxohexa-2,4-dienoate dehydrogenase, 2-hydroxymuconate semialdehyde dehydrogenase, 2-hydroxymuconic 6-semialdehyde dehydrogenase, 2-hydroxymuconic acid semialdehyde dehydrogenase, 2-hydroxymuconic semialdehyde dehydrogenase, alpha-aminomuconic epsilon-semialdehyde dehydrogenase, alpha-hydroxymuconic epsilon-semialdehyde dehydrogenase, AMDH, aminomuconate semialdehyde dehydrogenase, aminomuconate-semialdehyde dehydrogenase, AMSDH, dehydrogenase, 2-hydroxymuconate semialdehyde, dehydrogenase, aminomuconate semialdehyde, HMSD-2, nbaE
BRENDA pathways: aerobic toluene degradation; non-pathway related; phenol degradation; propanol degradation; tryptophan metabolism
KEGG pathways: Benzoate degradation; Biosynthesis of secondary metabolites; Chloroalkane and chloroalkene degradation; Glycolysis / Gluconeogenesis; Methane metabolism; Microbial metabolism in diverse environments; Pyruvate metabolism; Tryptophan metabolism
MetaCyc pathways: 1,3-dimethylbenzene degradation to 3-methylbenzoate; 1,4-dimethylbenzene degradation to 4-methylbenzoate; 2,3-dihydroxybenzoate degradation; 2-amino-3-carboxymuconate semialdehyde degradation to 2-hydroxypentadienoate; 2-amino-3-carboxymuconate semialdehyde degradation to glutaryl-CoA; 2-aminophenol degradation; 2-nitrobenzoate degradation I; 3-chlorotoluene degradation II; 4-amino-3-hydroxybenzoate degradation; 4-chloronitrobenzene degradation; 4-nitrotoluene degradation I; 4-nitrotoluene degradation II; 4-toluenecarboxylate degradation; catechol degradation to 2-hydroxypentadienoate II; ethanol degradation II; ethanol degradation III; ethanol degradation IV; formaldehyde oxidation IV (thiol-independent); hypotaurine degradation; isopropylamine degradation; methanol oxidation to carbon dioxide; protocatechuate degradation III (para-cleavage pathway)

Protein in Pseudomonas putida: studied in [Horn 1991, Inoue 1995, Inouye 1981, Schell 1983]; carrying the TOL plasmid pWW0 [Shaw 1990, Shaw 1992]; grown on phenol or cresols [Sala-Trepat 1972]; carrying the TOL plasmid pWW0; grown on toluene or 1,2,4-trimethylbenzene [Kunz 1981]; carrying the TOL plasmid pWW0; enzyme inducible by aromatic amines [McClure 1986]
Natural substrates and products in Pseudomonas putida: 2-hydroxymuconic acid semialdehyde + NAD+ + H2O -> 2-hydroxymuconate + NADH + H+ [Inoue 1995]; 2-hydroxymuconic acid semialdehyde + NAD+ + H2O -> 2-hydroxymuconate + NADH + H+ (dissimilatory meta-cleavage of catechols) [Sala-Trepat 1972, Kunz 1981, McClure 1986]
Substrates and products in Pseudomonas putida: 3-chlorobenzaldehyde + NAD+ + H2O -> 3-chlorobenzoate + NADH (low activity) [Shaw 1990, Inoue 1995, Shaw 1992]; 3-methylbenzaldehyde + NAD+ + H2O -> 3-methylbenzoate + NADH (low activity) [Shaw 1990, Inoue 1995, Shaw 1992]; 3-nitrobenzaldehyde + NAD+ + H2O -> 3-nitrobenzoate + NADH [Shaw 1990, Shaw 1992]; 4-carboxybenzaldehyde + NAD+ + H2O -> 4-carboxybenzoate + NADH [Shaw 1990]; 4-methoxybenzaldehyde + NAD+ + H2O -> 4-methoxybenzoate + NADH + H+ (low activity) [Shaw 1990, Shaw 1992]; 4-methylbenzaldehyde + NAD+ + H2O -> 4-methylbenzoate + NADH (low activity) [Shaw 1990, Inoue 1995, Shaw 1992]; benzaldehyde + NAD+ + H2O -> benzoate + NADH + H+ [Shaw 1990]; no reaction with 2-methylbenzaldehyde [Shaw 1990, Shaw 1992]; no reaction with 2-hydroxybenzaldehyde, 3-hydroxybenzaldehyde [Shaw 1990]; pyridine 4-carboxyaldehyde + NAD+ + H2O -> pyridine 4-carboxylate + NADH [Shaw 1990]; 2-hydroxy-5-methyl-6-oxohexa-2,4-dienoate + NAD+ + H2O -> 2-hydroxy-5-methylmuconate + NADH (synonym 5-methyl-2-hydroxymuconic-6-semialdehyde) [Inoue 1995]; 2-hydroxymuconate-6-semialdehyde + NAD+ + H2O -> 2-hydroxymuconate + NADH [Inoue 1995]; 3-fluorobenzaldehyde + NAD+ + H2O -> 3-fluorobenzoate + NADH + H+ (low activity) [Inoue 1995, Shaw 1992]; 3-methoxybenzaldehyde + NAD+ + H2O -> 3-methoxybenzoate + NADH (low activity) [Inoue 1995, Shaw 1992]; 3-nitrobenzaldehyde + NAD+ + H2O -> 3-nitrobenzoate + NADH (low activity) [Inoue 1995]; benzaldehyde + NAD+ + H2O -> benzoate + NADH + H+ (low activity) [Inoue 1995]; 2-fluorobenzaldehyde + NAD+ + H2O -> 2-fluorobenzoate + NADH + H+ (low activity) [Shaw 1992]; 2-nitrobenzaldehyde + NAD+ + H2O <=> 2-nitrobenzoate + NADH + H+ [Shaw 1992]; 4-chlorobenzaldehyde + NAD+ + H2O -> 4-chlorobenzoate + NADH (low activity) [Shaw 1992]; 4-fluorobenzaldehyde + NAD+ + H2O -> 4-fluorobenzoate + NADH + H+ (low activity) [Shaw 1992]; 4-nitrobenzaldehyde + NAD+ + H2O -> 4-nitrobenzoate + NADH + H+ (low activity) [Shaw 1992]; no reaction with 2-chlorobenzaldehyde [Shaw 1992]
Cofactors in Pseudomonas putida: NAD+ [Shaw 1990, Inoue 1995, Sala-Trepat 1972, Kunz 1981, McClure 1986, Inouye 1981, Schell 1983, Shaw 1992]
Inhibitors (-) in Pseudomonas putida: iodoacetamide (equimolar amount reduces benzaldehyde oxidation activity by 44%) [Shaw 1990]; N-ethylmaleimide (equimolar amount inactivates benzaldehyde oxidation completely, 5 mM 2-mercaptoethanol restores activity) [Shaw 1990]; p-chloromercuribenzoate (equimolar amount inactivates benzaldehyde oxidation completely, 5 mM 2-mercaptoethanol restores activity) [Shaw 1990]; 2-Chlorobenzaldehyde (competitive) [Shaw 1992]; 2-Methoxybenzaldehyde (competitive) [Shaw 1992]
Ki in Pseudomonas putida: 0.06 mM for 2-Methoxybenzaldehyde [Shaw 1992]; 0.13 mM for 2-Chlorobenzaldehyde [Shaw 1992]
KM in Pseudomonas putida: 0.46 mM for benzaldehyde [Shaw 1990, Inoue 1995]; 0.0093 mM for 2-hydroxy-5-methyl-6-oxohexa-2,4-dienoate (synonym 5-methyl-2-hydroxymuconic-6-semialdehyde) [Inoue 1995]; 0.017 mM for 2-hydroxymuconate-6-semialdehyde [Inoue 1995]; 0.17 mM for 3-Fluorobenzaldehyde [Inoue 1995, Shaw 1992]; 0.33 mM for NAD+ [Inoue 1995]; 0.53 mM for 4-methylbenzaldehyde [Inoue 1995, Shaw 1992]; 0.63 mM for 3-methylbenzaldehyde [Inoue 1995, Shaw 1992]; 0.81 mM for 3-Nitrobenzaldehyde [Inoue 1995, Shaw 1992]; 0.94 mM for 3-Methoxybenzaldehyde [Inoue 1995, Shaw 1992]; 1.3 mM for 3-Chlorobenzaldehyde [Inoue 1995, Shaw 1992]; 0.31 mM for 4-nitrobenzaldehyde [Shaw 1992]; 0.31 mM for 4-Fluorobenzaldehyde [Shaw 1992]; 0.48 mM for 2-nitrobenzaldehyde [Shaw 1992]; 0.7 mM for 4-Chlorobenzaldehyde [Shaw 1992]; 1.1 mM for 4-methoxybenzaldehyde [Shaw 1992]; 2 mM for 2-Fluorobenzaldehyde [Shaw 1992]
Subunits in Pseudomonas putida: x * 51700, nucleotide sequence [Horn 1991]; dimer (2 * 57000, SDS-PAGE) [Shaw 1990]
Molecular weight in Pseudomonas putida: 51700 Da (x * 51700, nucleotide sequence) [Horn 1991]; 57000 Da (2 * 57000, SDS-PAGE) [Shaw 1990]; 126000 Da (gel filtration) [Shaw 1990]
pH optimum in Pseudomonas putida: 9.6 (benzaldehyde oxidation) [Shaw 1990]
pH range in Pseudomonas putida: 8-11 (benzaldehyde oxidation, more than 50% of maximal activity between pH 8 and 11) [Shaw 1990]
Cloning in Pseudomonas putida: gene xylG from TOL plasmid of strain mt-2 [Horn 1991]; NAH plasmid of Pseudomonas putida, carrying the coding gene nahI, cloned into Escherichia coli [Schell 1983]
Purification in Pseudomonas putida: erroneously identified as benzaldehyde dehydrogenase [Shaw 1990, Shaw 1992]; erroneous identification as benzaldehyde dehydrogenase corrected [Inoue 1995]

Protein in Burkholderia cepacia: Q83XU8 (formerly Pseudomonas cepacia) [Reddy 2004]; studied in [Colabroy 2005]
Natural substrates and products in Burkholderia cepacia: 2-hydroxymuconate-6-semialdehyde + NAD+ + H2O -> 4-oxalocrotonate + NADH + H+ (involved in meta cleavage pathway of aromatic hydrocarbons) [Reddy 2004]; 2-aminomuconate 6-semialdehyde + NAD+ + H2O -> 2-aminomuconate + NADH + H+ [Colabroy 2005]
Substrates and products in Burkholderia cepacia: 2-hydroxy-5-methyl-muconic-6-semialdehyde + NAD+ -> 2-hydroxy-5-methylmuconate + NADH (most effective substrate) [Reddy 2004]; 2-hydroxymuconate-6-semialdehyde + NAD+ + H2O -> 4-oxalocrotonate + NADH + H+ [Reddy 2004]; 5-chloro-2-hydroxymuconic-6-semialdehyde + NAD+ -> 5-chloro-2-hydroxymuconate + NADH (poor substrate) [Reddy 2004]; no activity with 2-hydroxy-6-oxo-hepta-2,4-dienoic acid and 2-hydroxy-6-oxo-6-phenylhexa-2,4-dienoic acid [Reddy 2004]; 2-aminomuconate 6-semialdehyde + NAD+ + H2O -> 2-aminomuconate + NADH + 2 H+ [Colabroy 2005]
Cofactors in Burkholderia cepacia: NAD+ (no activity in the absence of NAD+) [Reddy 2004]; NAD+ [Colabroy 2005]
KM in Burkholderia cepacia: 0.002 mM for 2-hydroxy-5-methyl-muconic-6-semialdehyde (pH 8.5, 25°C) [Reddy 2004]; 0.011 mM for 2-hydroxymuconate-6-semialdehyde (pH 8.5, 25°C) [Reddy 2004]; 0.046 mM for NAD+ (pH 8.5, 25°C, with 2-hydroxy-5-methyl-muconic-6-semialdehyde as substrate) [Reddy 2004]; 0.083 mM for 5-chloro-2-hydroxymuconic-6-semialdehyde (pH 8.5, 25°C) [Reddy 2004]; 0.294 mM for NAD+ (pH 8.5, 25°C, with 2-hydroxymuconate-6-semialdehyde as substrate) [Reddy 2004]; 1.316 mM for NAD+ (pH 8.5, 25°C, with 5-chloro-2-hydroxymuconic-6-semialdehyde as substrate) [Reddy 2004]
kcat in Burkholderia cepacia: 2300 s-1 for 5-chloro-2-hydroxymuconic-6-semialdehyde (pH 8.5, 25°C) [Reddy 2004]; 21900 s-1 for 2-hydroxymuconate-6-semialdehyde (pH 8.5, 25°C) [Reddy 2004]; 99300 s-1 for 2-hydroxy-5-methyl-muconic-6-semialdehyde (pH 8.5, 25°C) [Reddy 2004]
Molecular weight in Burkholderia cepacia: 51740 Da (calculated from the predicted amino acid sequence) [Reddy 2004]; 57000 Da (SDS-PAGE) [Colabroy 2005]; 57000 Da (SDS-PAGE, recombinant protein) [Colabroy 2005]
Cloning in Burkholderia cepacia: expressed in Escherichia coli HB101 [Reddy 2004]; expression as His-tag fusion protein in Escherichia coli Tuner (DE3) [Colabroy 2005]; into the plasmid pDESTF1, which encodes an N-terminal six-His tag and is under control of the T7lac promoter, is used to transform Escherichia coli Tuner DE3 [Colabroy 2005]
Purification in Burkholderia cepacia: by nickelnitrilotriacetic acid affinity chromatography [Colabroy 2005]; Ni-affinity chromatography [Colabroy 2005]
Names used in Burkholderia cepacia: 2-aminomuconate semialdehyde dehydrogenase [Colabroy 2005]; AMDH [Colabroy 2005]; aminomuconate-semialdehyde dehydrogenase [Colabroy 2005]

Protein in Homo sapiens: ALDH8A1 (Q9H2A2) [Davis 2018]
Natural substrates and products in Homo sapiens: 2-aminomuconate 6-semialdehyde + NAD+ + H2O -> 2-aminomuconate + NADH + 2 H+ [Davis 2018]
Substrates and products in Homo sapiens: 2-hydroxymuconate 6-semialdehyde + NAD+ + H2O -> 2-hydroxymuconate + NADH + 2 H+ [Davis 2018]
Cofactors in Homo sapiens: NAD+ [Davis 2018]
KM in Homo sapiens: 0.00059 mM for 2-aminomuconate 6-semialdehyde (wild type enzyme, pH and temperature not specified in the publication) [Davis 2018]; 0.097 mM for 2-aminomuconate 6-semialdehyde (mutant enzyme R109A, pH and temperature not specified in the publication) [Davis 2018]
kcat in Homo sapiens: 0.42 s-1 for 2-aminomuconate 6-semialdehyde (wild type enzyme, pH and temperature not specified in the publication) [Davis 2018]; 1.06 s-1 for 2-aminomuconate 6-semialdehyde (mutant enzyme R109A, pH and temperature not specified in the publication) [Davis 2018]
kcat/KM in Homo sapiens: 11 mM-1 s-1 for 2-aminomuconate 6-semialdehyde (mutant enzyme R109A, pH and temperature not specified in the publication) [Davis 2018]; 710 mM-1 s-1 for 2-aminomuconate 6-semialdehyde (wild type enzyme, pH and temperature not specified in the publication) [Davis 2018]
Specific activity in Homo sapiens: 0.0000031 µmol/min/mg (mutant enzyme N155Q, pH and temperature not specified in the publication) [Davis 2018]; 0.0000074 µmol/min/mg (mutant enzyme N155A, pH and temperature not specified in the publication) [Davis 2018]; 0.0000074 µmol/min/mg (mutant enzyme N155D, pH and temperature not specified in the publication) [Davis 2018]
Function in Homo sapiens: metabolism (the enzyme is the aldehyde dehydrogenase of the kynurenine pathway of tryptophan catabolism) [Davis 2018]
Variants in Homo sapiens: N155A (the mutant shows very low activity compared to the wild type enzyme) [Davis 2018]; N155D (the mutant shows very low activity compared to the wild type enzyme) [Davis 2018]; N155Q (the mutant shows very low activity compared to the wild type enzyme) [Davis 2018]; N169A (inactive) [Davis 2018]; N169D (inactive) [Davis 2018]; N169Q (inactive) [Davis 2018]; R109A (the variant has a similar turnover number but approximately 160fold increased Km as compared with wild type enzyme) [Davis 2018]; R451A (inactive) [Davis 2018]
Cloning in Homo sapiens: expressed in Escherichia coli BL21(DE3) cells [Davis 2018]
Purification in Homo sapiens: Ni-NTA column chromatography [Davis 2018]
Names used in Homo sapiens: 2-aminomuconate semialdehyde dehydrogenase [Davis 2018]; 2-AMS dehydrogenase [Davis 2018]; aldehyde dehydrogenase [Davis 2018]; ALDH12 [Davis 2018]; Aldh8a1 [Davis 2018]; AMSDH [Davis 2018]

Protein in Felis catus: studied in [Ichiyama 1965, Nishizuka 1970]
Natural substrates and products in Felis catus: 2-aminomuconate-6-semialdehyde + NAD+ + H2O -> 2-aminomuconate + NADH (metabolism of benzene ring of tryptophan in mammalian tissues) [Ichiyama 1965]
Substrates and products in Felis catus: 2-aminomuconate-6-semialdehyde + NAD+ + H2O -> 2-aminomuconate + NADH [Ichiyama 1965, Nishizuka 1970]; 2-hydroxy-5-methyl-6-oxohexa-2,4-dienoate + NAD+ + H2O -> 2-hydroxy-5-methylmuconate + NADH (synonym 5-methyl-2-hydroxymuconic-6-semialdehyde) [Ichiyama 1965, Nishizuka 1970]; 2-hydroxymuconate-6-semialdehyde + NAD+ + H2O -> 2-hydroxymuconate + NADH [Ichiyama 1965, Nishizuka 1970]; acetaldehyde + NAD+ + H2O -> acetate + NADH + H+ (low activity) [Ichiyama 1965, Nishizuka 1970]; formaldehyde + NAD+ + H2O -> formate + NADH [Ichiyama 1965, Nishizuka 1970]; n-butanal + NAD+ + H2O -> n-butanoate + NADH + H+ [Ichiyama 1965, Nishizuka 1970]
Cofactors in Felis catus: NAD+ (specific for, not replaceable by NADP+) [Ichiyama 1965, Nishizuka 1970]
Inhibitors (-) in Felis catus: Co2+ [Ichiyama 1965]; Cu2+ [Ichiyama 1965]; Hg2+ [Ichiyama 1965]; Ni2+ [Ichiyama 1965]; p-chloromercuribenzoate [Ichiyama 1965]; Co2+ (0.2 mM, almost complete inhibition) [Nishizuka 1970]; Cu2+ (0.2 mM, almost complete inhibition) [Nishizuka 1970]; Hg2+ (0.2 mM, almost complete inhibition) [Nishizuka 1970]; Ni2+ (0.2 mM, almost complete inhibition) [Nishizuka 1970]; p-chloromercuribenzoate (100% inhibition at 20 mM, 52% inhibition at 0.01 mM, 1 mM cysteine reverses inhibition completely) [Nishizuka 1970]
KM in Felis catus: 0.016 mM for 2-hydroxymuconate-6-semialdehyde [Ichiyama 1965, Nishizuka 1970]; 0.019 mM for NAD+ [Ichiyama 1965, Nishizuka 1970]
Specific activity in Felis catus: 0.0765 µmol/min/mg [Ichiyama 1965]
Source tissue in Felis catus: liver [Nishizuka 1970]
pH optimum in Felis catus: 7.5-8 [Ichiyama 1965, Nishizuka 1970]
pH range in Felis catus: 7-9 (more than 50% of maximal activity between pH 7 and 9) [Ichiyama 1965]
Temperature optimum in Felis catus: 25 °C (assay at) [Nishizuka 1970]
Storage in Felis catus: -10°C, 1 week, 50% loss of activity [Nishizuka 1970]
Purification in Felis catus: partial [Nishizuka 1970]

Protein in Pseudomonas oleovorans: grown on nitrobenzene [He 1997, He 1998]
Natural substrates and products in Pseudomonas oleovorans: 2-aminomuconate-6-semialdehyde + NAD+ + H2O -> 2-aminomuconate + NADH (catabolism of nitrobenzene as sole source of carbon, nitrogen and energy) [He 1997, He 1998]
Substrates and products in Pseudomonas oleovorans: 2-aminomuconate-6-semialdehyde + NAD+ + H2O -> 2-aminomuconate + NADH [He 1997, He 1998]; 2-hydroxymuconate-6-semialdehyde + NAD+ + H2O -> 2-hydroxymuconate + NADH [He 1998]; acetaldehyde + NAD+ + H2O -> acetate + NADH + H+ (low activity) [He 1998]; benzaldehyde + NAD+ + H2O -> benzoate + NADH + H+ (low activity) [He 1998]; crotonaldehyde + NAD+ + H2O -> crotonate + NADH (low activity) [He 1998]; formaldehyde + NAD+ + H2O -> formate + NADH (low activity) [He 1998]; hexaldehyde + NAD+ + H2O -> n-hexanoic acid + NADH (low activity) [He 1998]; n-butanal + NAD+ + H2O -> n-butanoate + NADH + H+ (low activity) [He 1998]; propanal + NAD+ + H2O -> n-propanoate + NADH + H+ (low activity) [He 1998]
Cofactors in Pseudomonas oleovorans: NAD+ [He 1997, He 1998]
KM in Pseudomonas oleovorans: 0.026 mM for 2-hydroxymuconate-6-semialdehyde [He 1998]; 0.074 mM for NAD+ [He 1998]
Specific activity in Pseudomonas oleovorans: 1.62 µmol/min/mg [He 1998]
Subunits in Pseudomonas oleovorans: trimer (3 * 57000, SDS-PAGE, 3 * 57800, nucleotide sequence) [He 1998]
Molecular weight in Pseudomonas oleovorans: 57000 Da (3 * 57000, SDS-PAGE, 3 * 57800, nucleotide sequence) [He 1998]; 57800 Da (3 * 57000, SDS-PAGE, 3 * 57800, nucleotide sequence) [He 1998]; 160000 Da (gel filtration) [He 1998]
pH optimum in Pseudomonas oleovorans: 7.3 (2-aminomuconic acid oxidation) [He 1998]
Purification in Pseudomonas oleovorans: partial [He 1997]

Protein in Pseudomonas fluorescens: nbaE (Q83V33) [Huo 2015]
Reaction and mechanism in Pseudomonas fluorescens: 2-aminomuconate 6-semialdehyde + NAD+ + H2O = 2-aminomuconate + NADH + H+ (the catalytic cycle, overview) [Huo 2015]
Natural substrates and products in Pseudomonas fluorescens: 2-aminomuconate 6-semialdehyde + NAD+ + H2O -> 2-aminomuconate + NADH + 2 H+ [Huo 2015]
Substrates and products in Pseudomonas fluorescens: 2-aminomuconate 6-semialdehyde + NAD+ + H2O -> 2-aminomuconate + NADH + 2 H+ (enzyme-substrate binding structure and catalytic mechanism, overview. Due to the unstable nature of its substrate 2-aminomuconate 6-semialdehyde, 2-AMS, the activity of AMSDH is detected using a coupled-enzyme assay that employs its upstream partner, alpha-amino beta-carboxymuconate epsilon-semialdehyde decarboxylase (ACMSD), to generate 2-AMS in situ) [Huo 2015]
Cofactors in Pseudomonas fluorescens: NAD+ (enzyme-cofactor binding structure and catalytic mechanism, overview) [Huo 2015]
KM in Pseudomonas fluorescens: Michaelis-Menten steady-state kinetics and kinetic analysis, overview [Huo 2015]
Function in Pseudomonas fluorescens: metabolism (the enzyme is involved in the metabolic pathway for tryptophan degradation) [Huo 2015]; analysis of catalytic mechanism, formation of catalytic intermediates, ligand binding, and active site structure, molecular modelling, overview [Huo 2015]; physiological function (several aldehydic intermediates in the metabolic pathway for tryptophan degradation can decay into neuroactive compounds that are associated with numerous neurological diseases. 2-Aminomuconate-6-semialdehyde dehydrogenase is involved in the pathway and is responsible for disarming the final aldehydic intermediate. The enzymeis responsible for oxidizing the unstable metabolic intermediate 2-aminomuconate-6-semialdehyde to 2-aminomuconate) [Huo 2015]
Variants in Pseudomonas fluorescens: E268A (site-directed mutagenesis, catalytically inactive mutant, formation of an enzyme-substrate adduct in the E268A mutant investigated by mass spectrometry) [Huo 2015]
Subunits in Pseudomonas fluorescens: x * 56252, recombinant N-terminally His-tagged enzyme mutant E268A, mass spectrometry [Huo 2015]; analysis of crystal structures of a tetrahedral, thiohemiacetal intermediate, a thioacyl intermediate and an NAD+-bound complex from the active site mutant E268A. These covalent intermediates are characterized by single-crystal and solution-state electronic absorption spectroscopy. The crystal structures reveal that the substrate undergoes an E/Z isomerization at the enzyme active site before an sp3-to-sp2 transition during enzyme-mediated oxidation [Huo 2015]
pH optimum in Pseudomonas fluorescens: 7.5 (assay at) [Huo 2015]
Temperature optimum in Pseudomonas fluorescens: 10 °C (assay at) [Huo 2015]
Crystal structure in Pseudomonas fluorescens: purified recombinant His-tagged E268A mutant enzyme in complex with NAD+ or NAD+ and 2-aminomuconate or 2-hydroxymuconate, hanging drop diffusion, mixing of 0.0015 ml of 40 mg/ml protein solution with 0.0015 ml of reservoir solution containing 20% PEG 3350 and 0.2 M sodium phosphate dibasic monohydrate, pH 9.1, at 18°C, 2-3 days, crystals are soaked in ligand solution for the formation of complex crystals, X-ray diffraction structure determination and analysis at 1.95-2.20 A resolution, molecular replacement using 5-carboxymethyl-2-hydroxymuconate semialdehyde dehydrogenase, PDB: 2D4E, as a search model, and molecular modelling [Huo 2015]
Cloning in Pseudomonas fluorescens: recombinant expressin of N-terminally His-tagged wild-type and mutant enzymes in Escherichia coli [Huo 2015]
Purification in Pseudomonas fluorescens: recombinant N-terminally His-tagged wild-type and mutant enzymes from Escherichia coli [Huo 2015]
Names used in Pseudomonas fluorescens: 2-aminomuconate-6-semialdehyde dehydrogenase [Huo 2015]; AMSDH [Huo 2015]; nbaE (gene name, UniProt) [Huo 2015]

Protein in Pseudomonas sp.: studied in [Nordlund 1990]; o-cresol adapted cells [Nishizuka 1970]; carrying the naphthalene plasmids NAH2 or NAH3 [Connors 1982]; phenantrene utilizing strain DJ77 [Kim 1997]
Natural substrates and products in Pseudomonas sp.: 2-hydroxymuconic acid semialdehyde + NAD+ + H2O -> 2-hydroxymuconate + NADH + H+ (dissimilatory meta-cleavage of catechols) [Connors 1982]; 2-hydroxymuconic acid semialdehyde + NAD+ + H2O -> 2-hydroxymuconate + NADH + H+ [Kim 1997]
Substrates and products in Pseudomonas sp.: 2-hydroxymuconate-6-semialdehyde + NAD+ + H2O -> 2-hydroxymuconate + NADH [Nishizuka 1970, Kim 1997]
Cofactors in Pseudomonas sp.: NAD+ [Nishizuka 1970, Connors 1982]
Subunits in Pseudomonas sp.: x * 51682, nucleotide sequence [Nordlund 1990]; x * 51504, nucleotide sequence [Kim 1997]
Molecular weight in Pseudomonas sp.: 51682 Da (x * 51682, nucleotide sequence) [Nordlund 1990]; 51504 Da (x * 51504, nucleotide sequence) [Kim 1997]
Cloning in Pseudomonas sp.: gene dmpC [Nordlund 1990]; gene phnG [Kim 1997]

Protein in Comamonas sp. JS765: studied in [He 2007]
Substrates and products in Comamonas sp. JS765: 2-aminomuconic acid semialdehyde + NAD+ + H2O -> 2-aminomuconate + NADH + H+ [He 2007]; 2-hydroxymuconic acid semialdehyde + NAD+ + H2O -> 2-hydroxymuconate + NADH + H+ [He 2007]
Activators (+) in Comamonas sp. JS765: HMSD in crude extracts prepared from pDTG912/B shows higher activity in potassium phosphate buffer than in Tris-HCl buffer (50 mM) [He 2007]
Molecular weight in Comamonas sp. JS765: 52300 Da (sequence analysis) [He 2007]
pH optimum in Comamonas sp. JS765: 8.5 [He 2007]
pI in Comamonas sp. JS765: 5.61 (calculated) [He 2007]
Cloning in Comamonas sp. JS765: expressed in Escherichia coli carrying pDTG912, pDTG912/A, and pDTG912/B [He 2007]
Application in Comamonas sp. JS765: codG encoding 2-hydroxymuconic semialdehyde dehydrogenase shows a higher degree of similarity to those genes in classical bacteria [He 2007]
Names used in Comamonas sp. JS765: 2-hydroxymuconic semialdehyde dehydrogenase [He 2007]; HMSD-2 [He 2007]

Protein in Pseudomonas putida mt-2 / ATCC 33015 / DSM 3931 / NCIB 12182 / NCIMB 12182: carrying the TOL plasmid pWW0 [Shaw 1990, McClure 1986, Shaw 1992]; carrying the TOL plasmid pWW0; grown on toluene or 1,2,4-trimethylbenzene [Kunz 1981]
Natural substrates and products in Pseudomonas putida mt-2 / ATCC 33015 / DSM 3931 / NCIB 12182 / NCIMB 12182: 2-hydroxymuconic acid semialdehyde + NAD+ + H2O -> 2-hydroxymuconate + NADH + H+ (dissimilatory meta-cleavage of catechols) [Kunz 1981, McClure 1986]
Substrates and products in Pseudomonas putida mt-2 / ATCC 33015 / DSM 3931 / NCIB 12182 / NCIMB 12182: 2-fluorobenzaldehyde + NAD+ + H2O -> 2-fluorobenzoate + NADH + H+ (low activity) [Shaw 1992]; 4-chlorobenzaldehyde + NAD+ + H2O -> 4-chlorobenzoate + NADH (low activity) [Shaw 1992]; 4-fluorobenzaldehyde + NAD+ + H2O -> 4-fluorobenzoate + NADH + H+ (low activity) [Shaw 1992]; no reaction with 2-methylbenzaldehyde [Shaw 1992]; no reaction with 2-chlorobenzaldehyde [Shaw 1992]

Protein in Pseudomonas oleovorans JS45: grown on nitrobenzene [He 1997, He 1998]
Natural substrates and products in Pseudomonas oleovorans JS45: 2-aminomuconate-6-semialdehyde + NAD+ + H2O -> 2-aminomuconate + NADH (catabolism of nitrobenzene as sole source of carbon, nitrogen and energy) [He 1997]
Substrates and products in Pseudomonas oleovorans JS45: 2-aminomuconate-6-semialdehyde + NAD+ + H2O -> 2-aminomuconate + NADH [He 1997, He 1998]; acetaldehyde + NAD+ + H2O -> acetate + NADH + H+ (low activity) [He 1998]; benzaldehyde + NAD+ + H2O -> benzoate + NADH + H+ (low activity) [He 1998]; crotonaldehyde + NAD+ + H2O -> crotonate + NADH (low activity) [He 1998]; formaldehyde + NAD+ + H2O -> formate + NADH (low activity) [He 1998]

Protein in Burkholderia cepacia G4: Q83XU8 (formerly Pseudomonas cepacia) [Reddy 2004]
Natural substrates and products in Burkholderia cepacia G4: 2-hydroxymuconate-6-semialdehyde + NAD+ + H2O -> 4-oxalocrotonate + NADH + H+ (involved in meta cleavage pathway of aromatic hydrocarbons) [Reddy 2004]
Substrates and products in Burkholderia cepacia G4: 2-hydroxy-5-methyl-muconic-6-semialdehyde + NAD+ -> 2-hydroxy-5-methylmuconate + NADH (most effective substrate) [Reddy 2004]; 2-hydroxymuconate-6-semialdehyde + NAD+ + H2O -> 4-oxalocrotonate + NADH + H+ [Reddy 2004]; 5-chloro-2-hydroxymuconic-6-semialdehyde + NAD+ -> 5-chloro-2-hydroxymuconate + NADH (poor substrate) [Reddy 2004]; no activity with 2-hydroxy-6-oxo-hepta-2,4-dienoic acid and 2-hydroxy-6-oxo-6-phenylhexa-2,4-dienoic acid [Reddy 2004]

Protein in Cycloclasticus oligotrophus: RB1 [Wang 1996]
Substrates and products in Cycloclasticus oligotrophus: 2-hydroxy-5-methyl-6-oxohexa-2,4-dienoate + NAD+ + H2O -> 2-hydroxy-5-methylmuconate + NADH (synonym 5-methyl-2-hydroxymuconic-6-semialdehyde) [Wang 1996]; 2-hydroxymuconate-6-semialdehyde + NAD+ + H2O -> 2-hydroxymuconate + NADH [Wang 1996]
Cloning in Cycloclasticus oligotrophus: gene xylG [Wang 1996]

Protein in Cupriavidus necator: basonym Alcaligenes eutrophus, strain 335 [Hughes 1984]
Natural substrates and products in Cupriavidus necator: 2-hydroxymuconic acid semialdehyde + NAD+ + H2O -> 2-hydroxymuconate + NADH + H+ (dissimilatory meta-cleavage of catechols) [Hughes 1984]
Cofactors in Cupriavidus necator: NAD+ [Hughes 1984]

Protein in Rattus norvegicus: studied in [Nishizuka 1970]
Source tissue in Rattus norvegicus: liver [Nishizuka 1970]
Purification in Rattus norvegicus: partial [Nishizuka 1970]

Protein in Escherichia coli: MSO22 [Jenkins 1988]
Cofactors in Escherichia coli: NAD+ [Jenkins 1988]
Cloning in Escherichia coli: gene hpcC [Jenkins 1988]

Protein in Cycloclasticus oligotrophus RB1: RB1 [Wang 1996]
Substrates and products in Cycloclasticus oligotrophus RB1: 2-hydroxy-5-methyl-6-oxohexa-2,4-dienoate + NAD+ + H2O -> 2-hydroxy-5-methylmuconate + NADH (synonym 5-methyl-2-hydroxymuconic-6-semialdehyde) [Wang 1996]; 2-hydroxymuconate-6-semialdehyde + NAD+ + H2O -> 2-hydroxymuconate + NADH [Wang 1996]

Protein in Burkholderia cepacia J2315: studied in [Colabroy 2005]
Natural substrates and products in Burkholderia cepacia J2315: 2-aminomuconate 6-semialdehyde + NAD+ + H2O -> 2-aminomuconate + NADH + H+ [Colabroy 2005]
Substrates and products in Burkholderia cepacia J2315: 2-aminomuconate 6-semialdehyde + NAD+ + H2O -> 2-aminomuconate + NADH + 2 H+ [Colabroy 2005]

References:
[Ichiyama 1965] Ichiyama, A.; Nakamura, S.; Kawai, H.; Honjo, T.; Nishizuka, Y.; Hayaishi, O.; Senoh, S. Studies on the metabolism of the benzene ring of tryptophan in mammalian tissues II. Enzymic formation of alpha-aminomuconic acid from 3-hydroxyanthranilic acid (1965), J. Biol. Chem., 240, 740-749.
[Hughes 1984] Hughes, E.J.L.; Bayly, R.C.; Skurray, R.A. Evidence for isofunctional enzymes in the degradation of phenol, m- and p-toluate, and p-cresol via catechol meta-cleavage pathways in Alcaligenes eutrophus (1984), J. Bacteriol., 158, 79-83.
[He 1997] He, Z.; Spain, J.C. Studies of the catabolic pathway of degradation of nitrobenzene by Pseudomonas pseudoalcaligenes JS45: removal of the amino group from 2-aminomuconic semialdehyde (1997), Appl. Environ. Microbiol., 63, 4839-4843.
[Horn 1991] Horn, J.M.; Harayama, S.; Timmis, K.N. DNA sequence determination of the TOL plasmid (pWW0) xylGFJ genes of Pseudomonas putida: implications for the evolution of aromatic catabolism (1991), Mol. Microbiol., 5, 2459-2474.
[Nordlund 1990] Nordlund, I.; Shingler, V. Nucleotide sequences of the meta-cleavage pathway enzymes 2-hydroxymuconic semialdehyde dehydrogenase and 2-hydroxymuconic semialdehyde hydrolase from Pseudomonas CF600 (1990), Biochim. Biophys. Acta, 1049, 227-230.
[Shaw 1990] Shaw, J.P.; Harayama, S. Purification and characterisation of TOL plasmid-encoded benzyl alcohol dehydrogenase and benzaldehyde dehydrogenase of Pseudomonas putida (1990), Eur. J. Biochem., 191, 705-714.
[Inoue 1995] Inoue, J.; Shaw, J.P.; Rekik, M.; Harayama, S. Overlapping substrate specificities of benzaldehyde dehydrogenase (the xylC gene product) and 2-hydroxymuconic semialdehyde dehydrogenase (the xylG gene product) encoded by TOL plasmid pWW0 of Pseudomonas putida (1995), J. Bacteriol., 177, 1196-1201.
[Nishizuka 1970] Nishizuka, Y.; Ichiyama, A.; Hayaishi, O. alpha-Aminomuconic epsilon-semialdehyde dehydrogenase (cat liver) (1970), Methods Enzymol., 17A, 476-483.
[Sala-Trepat 1972] Sala-Trepat, J.M.; Murray, K.; Williams, P.A. The metabolic divergence in the meta cleavage of catechols by Pseudomonas putida NCIB 10015. Physiological significance and evolutionary implications (1972), Eur. J. Biochem., 28, 347-356.
[Kunz 1981] Kunz, D.A.; Chapman, P.J. Catabolism of pseudocumene and 3-ethyltoluene by Pseudomonas putida (arvilla) mt-2: evidence for new functions of the TOL (pWWO) plasmid (1981), J. Bacteriol., 146, 179-191.
[McClure 1986] McClure, N.C.; Venables, W.A. Adaptation of Pseudomonas putida mt-2 to growth on aromatic amines (1986), J. Gen. Microbiol., 132, 2209-2218.
[Connors 1982] Connors, M.A.; Barnsley, E.A. Naphthalene plasmids in pseudomonads (1982), J. Bacteriol., 149, 1096-1101.
[Inouye 1981] Inouye, S.; Nakazawa, A.; Nakazawa, T. Molecular cloning of gene xylS of the TOL plasmid: evidence for positive regulation of the xylDEGF operon by xylS (1981), J. Bacteriol., 148, 413-418.
[Schell 1983] Schell, M.A. Cloning and expression in Escherichia coli of the naphthalene degradation genes from plasmid NAH7 (1983), J. Bacteriol., 153, 822-829.
[Jenkins 1988] Jenkins, J.R.; Cooper, R.A. Molecular cloning, expression, and analysis of the genes of the homoprotocatechuate catabolic pathway of Escherichia coli C (1988), J. Bacteriol., 170, 5317-5324.
[He 1998] He, Z.; Davis, J.K.; Spain, J.C. Purification, characterization, and sequence analysis of 2-aminomuconic 6-semialdehyde dehydrogenase from Pseudomonas pseudoalcaligenes JS45 (1998), J. Bacteriol., 180, 4591-4595.
[Kim 1997] Kim, S.; Shin, H.J.; Kim, Y.; Kim, S.J.; Kim, Y.C. Nucleotide sequence of the Pseudomonas sp. DJ77 phnG gene encoding 2-hydroxymuconic semialdehyde dehydrogenase (1997), Biochem. Biophys. Res. Commun., 240, 41-45.
[Shaw 1992] Shaw, J.P.; Schwager, F.; Harayama, S. Substrate-specificity of benzyl alcohol dehydrogenase and benzaldehyde dehydrogenase encoded by TOL plasmid pWW0 (1992), Biochem. J., 283, 789-794.
[Wang 1996] Wang, Y.; Lau, P.C.K.; Button, D.K. A marine oligobacterium harboring genes known to be part of aromatic hydrocarbon degradation pathways of soil pseudomonads (1996), Appl. Environ. Microbiol., 62, 2169-2173.
[Reddy 2004] Reddy, A.M.; Min, K.R.; Lee, K.; Lim, J.Y.; Kim, C.K.; Kim, Y. Kinetic property and phylogenic relationship of 2-hydroxymuconic semialdehyde dehydrogenase encoded in tomC gene of Burkholderia cepacia G4 (2004), Arch. Pharm. Res., 27, 570-575.
[Colabroy 2005] Colabroy, K.L.; Begley, T.P. Tryptophan catabolism: Identification and characterization of a new degradative pathway (2005), J. Bacteriol., 187, 7866-7869.
[He 2007] He, Z.; Parales, R.E.; Spain, J.C.; Johnson, G.R. Novel organization of catechol meta pathway genes in the nitrobenzene degrader Comamonas sp. JS765 and its evolutionary implication (2007), J. Ind. Microbiol. Biotechnol., 34, 99-104.
[Huo 2015] Huo, L.; Davis, I.; Liu, F.; Andi, B.; Esaki, S.; Iwaki, H.; Hasegawa, Y.; Orville, A.M.; Liu, A. Crystallographic and spectroscopic snapshots reveal a dehydrogenase in action (2015), Nat. Commun., 6, 5935 .
[Davis 2018] Davis, I.; Yang, Y.; Wherritt, D.; Liu, A. Reassignment of the human aldehyde dehydrogenase ALDH8A1 (ALDH12) to the kynurenine pathway in tryptophan catabolism (2018), J. Biol. Chem., 293, 9594-9603 .